Caption: Pactamycin biosynthetic pathway with relevant analogs produced by deletion strains highlighted (gray boxes). Pactamycin derivatives show differential activity against P. falciparum as compared to human colon carcinoma cells (HCT116) (shown).
Paper: Fixing the Unfixable: The Art of Optimizing Natural Products for Human Medicine. Audrey E. Yñigez-Gutierrez, et al. J Med Chem. ;62(18):8412-8428. PMC7259720, F1
Pathway figure: Pactamycin biosynthetic pathway with relevant analogs produced by deletion strains highlighted (gray boxes)
